# Targets of XBP1

Organism: Saccharomyces cerevisiae S288C
Source: Saccharomyces Genome Database

Repressed targets (5):
- CYS3 (YAL012W), cystathionine gamma-lyase CYS3: transcript expression level
- CLN3 (YAL040C), cyclin CLN3: transcript expression level
- SMF2 (YHR050W), divalent metal ion transporter SMF2: transcript expression level
- CLN1 (YMR199W), cyclin CLN1: Northern assay, cellular response to glucose starvation; Northern assay, cellular response to heat; Northern assay, cellular response to osmotic stress; transcript expression level, meiotic cell cycle; transcript expression level
- CLB2 (YPR119W), B-type cyclin CLB2: reverse transcription polymerase chain reaction, cellular response to nitrogen starvation; transcript expression level

Regulator gene: YIL101C, Xbp1p
